Pathway figure: Non-Coding RNAs in Primary Biliary Cholangitis
Paper: Roles of Non-Coding RNAs in Primary Biliary Cholangitis. Yaqin Zhang, et al. Front Mol Biosci. 2022;9:915993. PMC9305664, F2
Possible Homo sapiens genes, matched automatically to the figure's text: TBR1, TGIF2, SMAD2, TNF, PDC
Possible Mus musculus genes, matched automatically to the figure's text: Tbr1, Tgif2, Smad2, Il17ra, Act1, rol, Tnf, ci, hcp, Pdc

Caption: Signaling pathway of miRNAs in PBC. MiRNA are involved in regulating inflammation and autoimmunity. Some miRNAs are encapsulated in nanovesicles and exert critical effects on inflammatory and immune cells. miRNAs participate in PBC inflammation and autoimmune disorders primarily through NF-κB, TGF-β1, Th17, and so on.
